EC 3.4.21.61: Kexin (BRENDA) (part 3 of 3)
Reaction: Cleavage of -Lys-Arg-/- and -Arg-Arg-/- bonds to process yeast alpha-factor pheromone and killer toxin precursors

Kwakernaak, A.J.; Lambert, G.; Dullaart, R.P. Plasma proprotein convertase subtilisin-kexin type 9 is predominantly related to intermediate density lipoproteins (2014), Clin. Biochem., 47, 679-682.
Organisms: Homo sapiens
Protein: PCSK9 (Q8NBP7)
Natural substrates and products: low density lipoprotein receptor + H2O -> ?
Function: physiological function (proprotein convertase subtilisin-kexin type 9 is a key regulator of low density lipoprotein receptor processing, and affects especially intermediate density lipoproteins. The enzyme pathway may affect plasma triglycerides via effects on the metabolism of triglyceriderich LDL particles)
Source tissue: plasma
Names used: PCSK9; plasma proprotein convertase subtilisin-kexin type 9

Lipari, M.T.; Li, W.; Moran, P.; Kong-Beltran, M.; Sai, T.; Lai, J.; Lin, S.J.; Kolumam, G.; Zavala-Solorio, J.; Izrael-Tomasevic, A.; Arnott, D.; Wang, J.; Peterson, A.S.; Kirchhofer, D. Furin-cleaved proprotein convertase subtilisin/kexin type 9 (PCSK9) is active and modulates low density lipoprotein receptor and serum cholesterol levels (2012), J. Biol. Chem., 287, 43482-43491.
Organisms: Homo sapiens
Protein: PCSK9 (Q8NBP7)
Natural substrates and products: low density lipoprotein receptor-related protein 1 + H2O -> ? (degradation); both furinand hepsin-cleaved enzymes are able to degrade LDL receptor on HepG2 cells resulting in elevated serum cholesterol levels
KM: binding affinities/association and dissociation constants of LDL receptor interaction with intact and cleaved enzyme, overview
Function: physiological function (proprotein convertase subtilisin/kexin 9 regulates plasma LDL cholesterol levels by regulating the degradation of LDL receptors, furin resistance is the underlying molecular mechanism for the gain of function phenotype)
Localisation: extracellular
Source tissue: blood plasma
Post-translational modification: proteolytic modification (autocatalytic processing of the single-chain enzyme precursor in the endoplasmic reticulum is required for enzyme activation. Ca2+-dependent enzyme-processing activities of hepsin and furin. Proprotein convertase furin cleaves the enzyme at Arg218-Gln219 in the surface-exposed 218 loop, furin cleavage sequence is 215RFHRQ219. The serine protease hepsin cleaves PCSK9 at the furin cleavage site. The furin-cleaved form circulates in blood along with the intact form, albeit at lower concentrations, and is no longer able to degrade LDL receptor attributed to the loss of the N-segment, as well as the prodomain from PCSK9. neutralizing anti-hepsin antibody Ab25 completely inhibits enzyme cleavage. Enzyme domains and protease cleavage sites, overview)
Variants: F216L (a naturally occurring gain-of-function mutation associated with hypercholesterolemia, the mutation impairs furin-mediated enzyme cleavage); R215H (a naturally occurring gain-of-function mutation associated with hypercholesterolemia, the mutation impairs furin-mediated enzyme cleavage); R218S (a naturally occurring gain-of-function mutation associated with hypercholesterolemia, the mutation impairs furin-mediated enzyme cleavage)
pH optimum: 8 (assay at)
Temperature optimum: 20 °C (assay at)
Names used: PCSK9; proprotein convertase subtilisin/kexin type 9

Chorba, J.S.; Shokat, K.M. The proprotein convertase subtilisin/kexin type 9 (PCSK9) active site and cleavage sequence differentially regulate protein secretion from proteolysis (2014), J. Biol. Chem., 289, 29030-29043.
Organisms: Homo sapiens
Protein: PCSK9 (Q8NBP7)
Substrates and products: the enzyme catalytic domain is capable of proteolysis in trans (i.e. as two separate polypeptides), and can perform intermolecular proteolysis
Function: differential structural requirements of the proteolytic site and requirements for secretion in trans in a system that effectively bypasses the need for proteolysis, overview. The enzyme's prodomain inhibits intermolecular proteolysis in trans and requires the C-terminus for full inhibition and proper secretion. the enzyme's active site and its adjacent residues serve as an allosteric modulator of protein secretion independent of its role in proteolysis, specific residues in the protease recognition sequence can differentially modulate the effects on proteolysis and secretion; physiological function (residues of the prodomain C-terminus regulate proteolysis and secretion independently. The prodomain C-terminus regulates protein secretion but is not required for catalytic domain binding)
Localisation: extracellular (the enzyme's prodomain inhibits intermolecular proteolysis in trans and requires the C-terminus for full inhibition and proper secretion, residue Val149 is critical for secretion); residues of the prodomain C-terminus regulate proteolysis and secretion independently
Post-translational modification: proteolytic modification (conversion of wild-type proPCSK9 to mature PCSK9 occurs in an intramolecular fashion, but the prodomain and catalytic domain can be assembled in trans (i.e. as two separate polypeptides), which effectively bypasses the need for proteolysis and does not require intrinsic proteolytic activity)
Variants: a secretion-defective PCSK9 mutant can transfer its prodomain to a prodomain-deficient (and also secretion-defective) enzyme, rescuing the secretion of the latter enzyme species; Q152H (a dominant negative mutation that restricts enzyme proteolysis and secretion independently); Q152I (te mutation completely abrogates proteolysis in both intra- and intermolecular systems but has only a limited impact on secretion); Q152R (the mutation completely abolished both proteolysis and secretion); Q152X (four phenotypes of Q152X mutants, overview); S386A (inactive mutant); V149A (the mutant shows intolerance for intermolecular cleavage of the enzyme, residue Val149 is critical for secretion)
Cloning: recombinant His-tagged enzyme catalytic domain expression in HEK-293T cells and secretion to the medium
Purification: recombinant His-tagged enzyme from HEK-293T cell medium by nickel affinity chromatography
Application: drug development (the enzyme is a target for to drug development for inhibiting the PCSK9 processing pathway and ultimately disrupt the interaction with the LDL receptor, strategy for intracellular enzyme inhibition); medicine (biologic-based strategies to inhibit proprotein convertase subtilisin/kexin type 9 show promise as anti-hypercholesterolemic and, therefore, anti-atherosclerotic therapies)
Names used: PCSK9; proprotein convertase subtilisin/kexin type 9

Canuel, M.; Sun, X.; Asselin, M.C.; Paramithiotis, E.; Prat, A.; Seidah, N.G. Proprotein convertase subtilisin/kexin type 9 (PCSK9) can mediate degradation of the low density lipoprotein receptor-related protein 1 (LRP-1) (2013), PLoS ONE, 8, e64145.
Organisms: Cricetulus griseus, Homo sapiens, Mus musculus
Protein: Pcsk9 (Q80W65) [Mus musculus]
Natural substrates and products: low density lipoprotein receptor-related protein 1 + H2O -> ? (degradation) [Cricetulus griseus, Homo sapiens, Mus musculus]
Substrates and products: low density lipoprotein receptor-related protein 1 + H2O -> ? (the enzyme acts on the extracellular domain of the receptor molecule) [Cricetulus griseus, Homo sapiens, Mus musculus]
Function: physiological function (proprotein convertase subtilisin/kexin 9 enhances the degradation of the LDL receptor in endosomes/lysosomes, resulting in increased circulating LDLc. The enzyme can also mediate the degradation of LDL receptor lacking its cytosolic tail, the transmembrane-domain of the receptor is not involved, but a lysosomal-targeting factor, overview. Role for the enzyme in enhancing tumor metastasis, consequences of enzyme inhibition for lowering LDLc and tumor metastasis) [Homo sapiens]; physiological function (proprotein convertase subtilisin/kexin 9 enhances the degradation of the LDL receptor in endosomes/lysosomes, resulting in increased circulating LDLc. The enzyme can also mediate the degradation of LDL receptor lacking its cytosolic tail, the transmembrane-domain of the receptor is not involved, but a lysosomal-targeting factor.overview. The LDL receptor is insensitive to the enzyme in murine B16F1 melanoma cells, but the enzyme is able to induce degradation of the low density lipoprotein receptor-related protein 1, suggesting distinct targeting mechanisms for these receptors. Role for the enzyme in enhancing tumor metastasis) [Mus musculus]; physiological function (proprotein convertase subtilisin/kexin 9 enhances the degradation of the LDL receptor in endosomes/lysosomes, resulting in increased circulating LDLc. The enzyme is capable of acting upon the LDL receptor in CHO 13-5-1 cells lacking LRP-1. It also acts on LRP-1 in the absence of the LDL receptor in CHO-A7 cells, where re-introduction of the LDL receptor leads to reduced enzyme-mediated degradation of LRP-1) [Cricetulus griseus]
Source tissue: B16-F1 cell [Mus musculus]; B16-F10 cell [Mus musculus]; CHO-13-5-1 cell [Cricetulus griseus]; CHO-A7 cell [Cricetulus griseus]; CHO-K1 cell [Cricetulus griseus]; HEK-293 cell [Homo sapiens]; Hep-G2 cell [Homo sapiens]; liver [Mus musculus]; melanoma cell [Mus musculus]
Names used: PCSK9 [Cricetulus griseus, Homo sapiens, Mus musculus]; proprotein convertase subtilisin/kexin type 9 (PCSK9)Proprotein convertase subtilisin/kexin type 9 [Cricetulus griseus, Homo sapiens, Mus musculus]

Geschwindner, S.; Andersson, G.M.; Beisel, H.G.; Breuer, S.; Hallberg, C.; Kihlberg, B.M.; Lindqvist, A.M.; OMahony, G.; Plowright, A.T.; Raubacher, F.; Knecht, W. Characterisation of de novo mutations in the C-terminal domain of proprotein convertase subtilisin/kexin type 9 (2015), Protein Eng. Des. Sel., 2015, 1-9.
Organisms: Homo sapiens
Protein: PCSK9 (Q8NBP7)
Natural substrates and products: low density lipoprotein receptor + H2O -> ? (degradation)
Inhibitors (-): areas outside the direct interaction area between PCSK9 and the LDL-R can be targeted to inhibit the PCSK9 triggered degradation of the LDL-receptor
Function: malfunction (D374Y is a naturally occurring gain-of-function mutation causing severe hypercholesterolaemia in humans due to a significantly decreased dissociation rate constant, whereas the mutation does not affect the association rate constant); the enzyme contains a signal peptide and a prodomain followed by a catalytic protease domain, a hinge-region and a C-terminal domain. Areas outside the direct interaction area between PCSK9 and the LDL-R can be targeted to inhibit the PCSK9 triggered degradation of the LDL-receptor, Equilibrium binding parameters for the interaction between the LDL-R ectodomain and wt PCSK9 as well as PCSK9 mutants determined by surface plasmon resonance at 25°C, steady-state analysis and kinetic analysis, overview; physiological function (the enzyme promotes the degradation of the hepatic low density lipoprotein receptor. The C-terminal domain of the enzyme is unlikely to be involved in a direct extracellular interaction with the LDL-receptor)
Variants: D374Y (a naturally occurring gain-of-function mutation causing severe hypercholesterolaemia in humans due to a significantly decreased dissociation rate constant, whereas the mutation does not affect the association rate constant); E569K (site-directed mutagenesis, the mutant shows slightly decreased ability to block LDL uptake into HepG2 cells compared to the wild-type enzyme); G517R (site-directed mutagenesis, the mutant shows highly decreased ability to block LDL uptake into HepG2 cells compared to the wild-type enzyme); analysis of the importance of the enzyme's C-terminus in degradation of the LDL-receptor by designing seven de novomutants of PCSK9 that fill potential druggable cavities; R659A (site-directed mutagenesis, the mutant shows slightly decreased ability to block LDL uptake into HepG2 cells compared to the wild-type enzyme); R659E (site-directed mutagenesis, the mutant shows slightly decreased ability to block LDL uptake into HepG2 cells compared to the wild-type enzyme); S636R (site-directed mutagenesis, the mutant shows slightly decreased ability to block LDL uptake into HepG2 cells compared to the wild-type enzyme); V610R (site-directed mutagenesis, the mutant shows highly decreased ability to block LDL uptake into HepG2 cells compared to the wild-type enzyme); V644R (site-directed mutagenesis, the mutant shows highly decreased ability to block LDL uptake into HepG2 cells compared to the wild-type enzyme)
Subunits: the enzyme contains a signal peptide and a prodomain followed by a catalytic protease domain, a hinge-region and a C-terminal domain
Cloning: recombinant expression of enzyme mutants in Hep-G2 cells
Application: medicine (the enzyme is a prominent therapeutic target for reducing LDL-cholesterol)
Names used: PCSK9; proprotein convertase subtilisin/kexin type 9

Volpe, M.; Rubattu, S. Novel insights into the mechanisms regulating pro-atrial natriuretic peptide cleavage in the heart and blood pressure regulation proprotein convertase subtilisin/kexin 6 is the corin activating enzyme (2016), Circ. Res., 118, 196-198 .
Organisms: Homo sapiens
Natural substrates and products: corin + H2O -> ? (activating processing of corin by enzyme PCSK6)
Function: malfunction (lack of PCSK6-dependent corin activation leads to hypertension. PCSK6-mediated processing of corin is reduced in the presence of corin variants T555I and Q568P previously associated to hypertension and to heart disease); physiological function (the enzyme is involved in pro-atrial natriuretic peptide (pro-ANP) processing in the heart, key functions of PCSK6 are in the cardiovascular system to control blood pressure homeostasis)
Source tissue: heart
Application: drug development (PCSK6 may become a reasonable target for the development of drugs able to control high blood pressure by directly modulating pro-ANP cleavage); medicine (PCSK6 may become a reasonable target for the development of drugs able to control high blood pressure by directly modulating pro-ANP cleavage and, therefore, increasing endogenous circulating alphaANP levels. Such a therapeutic approach may reveal beneficial also in the treatment of heart failure)
Names used: corin activating enzyme; PCSK6; proprotein convertase subtilisin/kexin 6

Bang, S.; Chae, H.S.; Lee, C.; Choi, H.G.; Ryu, J.; Li, W.; Lee, H.; Jeong, G.S.; Chin, Y.W.; Shim, S.H. New aromatic compounds from the fruiting body of Sparassis crispa (Wulf.) and their inhibitory activities on proprotein convertase subtilisin/kexin type 9 mRNA expression (2017), J. Agric. Food Chem., 65, 6152-6157 .
Organisms: Homo sapiens
Protein: PCSK9 (Q8NBP7)
Inhibitors (-): 5alpha,6alpha-epoxy-(22E,24R)-ergosta-8(14),22-diene-3beta,7beta-diol (isolated from fruiting bodies of Sparassis crispa); adenosine; Berberine; hanabiratakelide A (isolated from fruiting bodies of Sparassis crispa); identification of compounds by NMR spectroscopy; sparoside A (isolated from fruiting bodies of Sparassis crispa)
IC50: 0.00718 mM for hanabiratakelide A (pH and temperature not specified in the publication); 0.00804 mM for Berberine (pH and temperature not specified in the publication); 0.00823 mM for 5alpha,6alpha-epoxy-(22E,24R)-ergosta-8(14),22-diene-3beta,7beta-diol (pH and temperature not specified in the publication); 0.01846 mM for adenosine (pH and temperature not specified in the publication); 0.0201 mM for sparoside A (pH and temperature not specified in the publication)
Names used: PCSK9; proprotein convertase subtilisin/kexin type 9

Jiang, H.; Wang, L.; Wang, F.; Pan, J. Proprotein convertase subtilisin/kexin type 6 promotes in vitro proliferation, migration and inflammatory cytokine secretion of synovial fibroblast-like cells from rheumatoid arthritis via nuclear-kappaB, signal transducer and activator of transcription 3 and activator of transcription 3 and extracellular signal regulated 1/2 pathways (2017), Mol. Med. Rep., 16, 8477-8484 .
Organisms: Homo sapiens
Protein: PCSK6 (P29122)
Function: metabolism (PCSK6 can activate NF-kappaB, STAT3 and ERK1/2 signaling pathways in vitro to enhance cell proliferation, migration, invasion and inflammation in rheumatoid arthritis synovial fibroblast (RASF) cells. Recombinant enzyme rhPCSK6 promotes the production of pro-inflammatory factors in RASFs. Pro?inflammatory cytokines serve promixadnent roles in rheumatoid arthritis. RASFs can secrete interleukin (IL)-1alpha, IL-1beta, IL-6, IL-17, and TNF-alpha); physiological function (proprotein convertase subtilisin/kexin type 6 promotes in vitro proliferation, migration and inflammatory cytokine secretion of synovial fibroblast-like cells from rheumatoid arthritis via nuclear-kappaB, signal transducer and activator of transcription 3 and activator of transcription 3 and extracellular signal regulated 1/2 pathways. rhPCSK6 induces activation of the ERK1/2, STAT3 and NF-kappaB signaling pathways)
Source tissue: rheumatoid arthritis disease specific fibroblast-like synoviocyte; synovial fibroblast (from knee joint)
Names used: PCSK6; proprotein convertase subtilisin/kexin type 6

Wang, P.; Wang, F.; Wang, L.; Pan, J. Proprotein convertase subtilisin/kexin type 6 activates the extracellular signal-regulated kinase 1/2 and Wnt family member 3A pathways and promotes in vitro proliferation, migration and invasion of breast cancer MDA-MB-231 cells (2018), Oncol. Lett., 16, 145-150 .
Organisms: Homo sapiens
Protein: PCSK6 (P29122)
Function: physiological function (recombinant PCSK6 significantly increases the proliferation, invasion and migraxadtion abilities of breast cancer MDA-MB-231 cells. In addition, PCSK6 treatment reduces cell cycle arrest and prevents apoptosis of MDA-MB-231 cells. PCSK6 treatment also increases the expression of phosphorylated extracellular signal-regulated kinase 1/2 and Wnt family member 3A, suggesting that these pathways are activated by PCSK6. Enzyme PCSK6 may promote the proliferation of breast cancer MDA-MB-231 cells by disturbing cell cycle arrest via the mitogen-activated protein kinase pathway)
Source tissue: breast cancer cell; MDA-MB-231 cell
Names used: HuPCSK6; PCSK6; proprotein convertase subtilisin/kexin type 6